Mefloquine
KEGG compound C07633

## Properties
Formula: C17H16F6N2O
Exact mass: 378.1167
Mol weight: 378.31

## Comment
Same as: D04895

## Cross-references
CAS: 53230-10-7
PubChem: 9835
NIKKAJI: J244.888B
